Target: SNX22
Organism: Homo sapiens
Identifier: Q96L94
Protein name: Sorting nexin-22

Regulation collected from pathway and interaction resources:
Binding partners, no direction known: DVL3 [HPRD, HuRI, SPIKE; PMID 16189514]

Intercellular roles and location: intracellular